Urea cycle in Staphylococcus aureus (strain Mu50 / ATCC 700699)

Class: Nitrogen metabolism

Sub-pathway: L-ornithine and urea from L-arginine
Step 1 of 1: Arginase, gene arg (SAV2164), UniProt P60087, EC 3.5.3.1
  L-arginine + H2O = urea + L-ornithine [RHEA:20569]
  Cofactors: Mn(2+)
  Regulation: Allosterically activated by L-arginine.
  Evidence for the pathway: by similarity
